RHEA:15205: oligosaccharide-diphosphodolichol diphosphatase

Enzyme classification: EC 3.6.1.44, oligosaccharide-diphosphodolichol diphosphatase
Equation: a di-trans,poly-cis-dolichyl diphosphooligosaccharide + H2O = an oligosaccharide-(1->4)-N-acetyl-beta-D-glucosamine-(1->4)-N-acetyl-alpha-D-glucosamine 1-phosphate + a di-trans,poly-cis-dolichyl phosphate + 2 H(+)
Left side:
- a di-trans,poly-cis-dolichyl diphosphooligosaccharide: POLYMER:19509; formula C36H61N2O17P2R(C5H8)n-1, charge (-2)(0)n-1; polymer of CHEBI:57570
- H2O [water]: CHEBI:15377; formula H2O, charge 0; SMILES O
Right side:
- an oligosaccharide-(1->4)-N-acetyl-beta-D-glucosamine-(1->4)-N-acetyl-alpha-D-glucosamine 1-phosphate [oligosaccharide-(1→4)-N-acetyl-β-D-glucosamine-(1→4)-N-acetyl-α-D-glucosamine 1-phosphate(2−)]: CHEBI:132525; formula C16H26N2O14PR, charge -2; SMILES *O[C@H]1[C@H](O)[C@@H](NC(C)=O)[C@H](O[C@H]2[C@H](O)[C@@H](NC(C)=O)[C@@H](OP(=O)([O-])[O-])O[C@@H]2CO)O[C@@H]1CO
- a di-trans,poly-cis-dolichyl phosphate: POLYMER:19498; formula C20H35O4P(C5H8)n-1, charge (-2)(0)n-1; polymer of CHEBI:57683
- 2 x H(+) [hydron]: CHEBI:15378; formula H, charge 1; SMILES [H+]
Status: approved, chemically balanced.
Gene Ontology function: GO:0047430 oligosaccharide-diphosphodolichol diphosphatase activity
Cross-references: KEGG R04272

Literature: PMID:2848504
